MNXR196325: S-adenosyl-L-methionine:eugenol O-methyltransferase

Reaction: S-adenosyl-L-homocysteine + O-methyleugenol + H(+) = S-adenosyl-L-methionine + eugenol
Mass and charge balanced.
Compounds:
- S-adenosyl-L-homocysteine (MNXM1102167; chebi:57856), C14H20N6O5S, charge 0, SMILES NC1=NC=NC2=C1N=CN2[C@@H]1O[C@H](CSCC[C@H]([NH3+])C(=O)[O-])[C@@H](O)[C@H]1O
- O-methyleugenol (MNXM12501; chebi:4918), C11H14O2, charge 0, SMILES C=CCC1=CC=C(OC)C(OC)=C1
- H(+) (MNXM1; mnx:PROTON), H, charge 1, SMILES [H+]
- S-adenosyl-L-methionine (MNXM1363767; chebi:59789), C15H23N6O5S, charge 1, SMILES C[S+](CC[C@H]([NH3+])C(=O)[O-])C[C@H]1O[C@@H](N2C=NC3=C2N=CN=C3N)[C@H](O)[C@@H]1O
- eugenol (MNXM3594; chebi:4917), C10H12O2, charge 0, SMILES C=CCC1=CC(OC)=C(O)C=C1
EC numbers: 2.1.1.146 ((iso)eugenol O-methyltransferase)

The same reaction in each source database:
- KEGG R10250 (S-adenosyl-L-methionine:eugenol O-methyltransferase): Eugenol + S-Adenosyl-L-methionine <=> Methyleugenol + S-Adenosyl-L-homocysteine
- MetaCyc RXN-6741: S-adenosyl-L-methionine + eugenol => H+ + methyleugenol + S-adenosyl-L-homocysteine
- Rhea 80551: eugenol + S-adenosyl-L-methionine = O-methyleugenol + S-adenosyl-L-homocysteine + H(+)
- ModelSEED rxn24200 (RXN-6741.c; S-adenosyl-L-methionine:eugenol O-methyltransferase): S-Adenosyl-L-methionine + Eugenol = S-Adenosyl-homocysteine + H+ + O-Methyleugenol
